Curated chemical-gene interactions, Comparative Toxicogenomics Database
Organism: Rattus norvegicus

The compound results in increased expression of mRNA:
- Akr1b15, Akt1, Aldh18a1, Anapc2, Apaf1, Aprt, Asns, Bak1, Bbc3, Bcl2a1, Birc3, Birc5, Bub1, Bub1b, Card10, Card11, Card14, Casp12, Casp8, Ccna2, Ccnb1, Ccnb2, Cd14, Cd40, Cdc20, Cdk1, Cdk4, Chek1, Ctsd, Ctsk, Ctsl, Ctso, Ctss, Ctsz, Eif2ak3, Entpd2, Espl1, Fos, Gpnmb, Gpx2, Gpx7, Gstm1, Havcr1, Icam1, Il3ra, Impdh2, Itpr3, Jun, Lbp, Lcn2, Lmna, Ltb, Ltbr, Ly96, Mad2l1, Mcm2, Mcm3, Mcm4, Mcm5, Mcm6, Mcm7, Myc, Nfkb2, Npr2, Nt5c, Pola1, Prim1, Psph, Ptpn13, Pttg1, Rfc3, Rrm1, Septin4, Sfn, Spp1, Tgfb2, Ticam1, Tlr4, Tnfaip3, Tnfrsf1a, Ttk, Ubd, Upp1, Ywhah (PMID 35189178)

The compound results in decreased expression of mRNA:
- Acat1, Acss2, Acyp1, Adi1, Ahcy, Ak4, Akr1b10, Alpl, Arg2, Bbc3, Bcat2, Bhmt2, Cbs, Cdo1, Cth, Cxcl12, Dhfr, Dld, Dpyd, Dpys, Enpp1, Entpd5, Fhit, Gclc, Gclm, Ggct, Ggh, Gpt, Gsr, Gsta1, Gsta3, Gstm2, Gstm7, Gstp1, Gstt1, Gstt2, Gtpbp4, Gucy1b2, Hagh, Itpr3, Klk1c4, Lap3, Ldhd, Lmna, Mat2a, Me1, Mocs2, Nat8, Nat8f3, Nme7, Odc1, Papss2, Pold4, Prps2, Psat1, Ptgs2, Rbp4, Sds, Sdsl, Skp1, Slco1a1, Ubp1, Urad, Urah (PMID 35189178)

Interactions in context:
- [the compound results in increased abundance of Colistin] which results in increased expression of CASP3 protein (PMID 33111558)
- Thioctic Acid inhibits the reaction [[the compound results in increased abundance of Colistin] which results in increased expression of CASP3 mRNA] (PMID 33111558)
- [the compound results in increased abundance of Colistin] which results in increased expression of CYBA mRNA (PMID 33111558)
- Thioctic Acid inhibits the reaction [[the compound results in increased abundance of Colistin] which results in increased expression of CYBA mRNA] (PMID 33111558)
- [the compound results in increased abundance of Colistin] which results in increased expression of HAVCR1 mRNA (PMID 33111558)
- [the compound results in increased abundance of Colistin] which results in increased expression of HAVCR1 protein (PMID 33111558)
- Thioctic Acid inhibits the reaction [[the compound results in increased abundance of Colistin] which results in increased expression of HAVCR1 mRNA] (PMID 33111558)
- Thioctic Acid inhibits the reaction [[the compound results in increased abundance of Colistin] which results in increased expression of HAVCR1 protein] (PMID 33111558)
- [the compound results in increased abundance of Colistin] which results in increased expression of NOX4 mRNA (PMID 33111558)
- Thioctic Acid inhibits the reaction [[the compound results in increased abundance of Colistin] which results in increased expression of NOX4 mRNA] (PMID 33111558)
- [the compound results in increased abundance of Colistin] which results in increased expression of TNF protein (PMID 33111558)

Effects on cell and tissue processes:
- the compound affects adenosine metabolic process, in Kidney (PMID 35189178)
- the compound affects adenosine metabolic process, in Liver (PMID 35189178)
- [the compound affects adenosine metabolic process] which results in increased abundance of Adenosine, in Kidney (PMID 35189178)
- [the compound affects adenosine metabolic process] which results in increased abundance of Adenosine, in Liver (PMID 35189178)
- the compound affects amine metabolic process, in Liver (PMID 35189178)
- [the compound affects amine metabolic process] which results in increased abundance of Acetylcholine, in Liver (PMID 35189178)
- the compound affects amino acid biosynthetic process, in Kidney (PMID 35189178)
- the compound affects amino acid biosynthetic process, in Liver (PMID 35189178)
- [the compound affects amino acid biosynthetic process] which affects the abundance of Glutamic Acid, in Kidney (PMID 35189178)
- [the compound affects amino acid biosynthetic process] which affects the abundance of Kynurenine, in Liver (PMID 35189178)
- [the compound affects amino acid biosynthetic process] which results in decreased abundance of Aspartic Acid, in Kidney (PMID 35189178)
- [the compound affects amino acid biosynthetic process] which results in decreased abundance of Histidine, in Liver (PMID 35189178)
- [the compound affects amino acid biosynthetic process] which results in decreased abundance of Isoleucine, in Kidney (PMID 35189178)
- [the compound affects amino acid biosynthetic process] which results in decreased abundance of Isoleucine, in Liver (PMID 35189178)
- [the compound affects amino acid biosynthetic process] which results in decreased abundance of Leucine, in Kidney (PMID 35189178)
- [the compound affects amino acid biosynthetic process] which results in decreased abundance of Lysine, in Kidney (PMID 35189178)
- [the compound affects amino acid biosynthetic process] which results in decreased abundance of Lysine, in Liver (PMID 35189178)
- [the compound affects amino acid biosynthetic process] which results in decreased abundance of Pantothenic Acid, in Kidney (PMID 35189178)
- [the compound affects amino acid biosynthetic process] which results in decreased abundance of Pantothenic Acid, in Liver (PMID 35189178)
- [the compound affects amino acid biosynthetic process] which results in decreased abundance of Phenylalanine, in Kidney (PMID 35189178)
- [the compound affects amino acid biosynthetic process] which results in decreased abundance of Phenylalanine, in Liver (PMID 35189178)
- [the compound affects amino acid biosynthetic process] which results in decreased abundance of phosphopantothenic acid, in Kidney (PMID 35189178)
- [the compound affects amino acid biosynthetic process] which results in decreased abundance of Proline, in Kidney (PMID 35189178)
- [the compound affects amino acid biosynthetic process] which results in decreased abundance of Proline, in Liver (PMID 35189178)
- [the compound affects amino acid biosynthetic process] which results in decreased abundance of Tryptophan, in Kidney (PMID 35189178)
- [the compound affects amino acid biosynthetic process] which results in decreased abundance of Tryptophan, in Liver (PMID 35189178)
- [the compound affects amino acid biosynthetic process] which results in decreased abundance of Tyrosine, in Kidney (PMID 35189178)
- [the compound affects amino acid biosynthetic process] which results in decreased abundance of Tyrosine, in Liver (PMID 35189178)
- [the compound affects amino acid biosynthetic process] which results in decreased abundance of Valine, in Kidney (PMID 35189178)
- [the compound affects amino acid biosynthetic process] which results in decreased abundance of Valine, in Liver (PMID 35189178)
- [the compound affects amino acid biosynthetic process] which results in increased abundance of Glutamic Acid, in Liver (PMID 35189178)
- [the compound affects amino acid biosynthetic process] which results in increased abundance of Glutamine, in Liver (PMID 35189178)
- [the compound affects amino acid biosynthetic process] which results in increased abundance of hippuric acid, in Kidney (PMID 35189178)
- [the compound affects amino acid biosynthetic process] which results in increased abundance of Kynurenine, in Kidney (PMID 35189178)
- [the compound affects amino acid biosynthetic process] which results in increased abundance of phenylacetylglycine, in Kidney (PMID 35189178)
- [the compound affects amino acid biosynthetic process] which results in increased abundance of Pyrrolidonecarboxylic Acid, in Kidney (PMID 35189178)
- the compound affects amino sugar metabolic process, in Kidney (PMID 35189178)
- the compound affects amino sugar metabolic process, in Liver (PMID 35189178)
- [the compound affects amino sugar metabolic process] which results in increased abundance of N-Acetylneuraminic Acid, in Kidney (PMID 35189178)
- [the compound affects amino sugar metabolic process] which results in increased abundance of N-Acetylneuraminic Acid, in Liver (PMID 35189178)
- the compound affects AMP metabolic process, in Liver (PMID 35189178)
- [the compound affects AMP metabolic process] which affects the abundance of Adenosine Monophosphate, in Liver (PMID 35189178)
- the compound affects carboxylic acid metabolic process, in Kidney (PMID 35189178)
- [the compound affects carboxylic acid metabolic process] which results in decreased abundance of Ketoglutaric Acids, in Kidney (PMID 35189178)
- the compound affects carnitine metabolic process, in Kidney (PMID 35189178)
- the compound affects carnitine metabolic process, in Liver (PMID 35189178)
- [the compound affects carnitine metabolic process] which affects the abundance of Carnitine, in Kidney (PMID 35189178)
- [the compound affects carnitine metabolic process] which affects the abundance of propionylcarnitine, in Kidney (PMID 35189178)
- [the compound affects carnitine metabolic process] which results in decreased abundance of hexanoylcarnitine, in Kidney (PMID 35189178)
- [the compound affects carnitine metabolic process] which results in decreased abundance of lauroylcarnitine, in Kidney (PMID 35189178)
- [the compound affects carnitine metabolic process] which results in decreased abundance of linoleoylcarnitine, in Liver (PMID 35189178)
- [the compound affects carnitine metabolic process] which results in decreased abundance of Palmitoylcarnitine, in Liver (PMID 35189178)
- [the compound affects carnitine metabolic process] which results in increased abundance of Acetylcarnitine, in Liver (PMID 35189178)
- [the compound affects carnitine metabolic process] which results in increased abundance of butyrylcarnitine, in Liver (PMID 35189178)
- [the compound affects carnitine metabolic process] which results in increased abundance of hexanoylcarnitine, in Liver (PMID 35189178)
- [the compound affects carnitine metabolic process] which results in increased abundance of Palmitoylcarnitine, in Kidney (PMID 35189178)
- [the compound affects carnitine metabolic process] which results in increased abundance of propionylcarnitine, in Liver (PMID 35189178)
- the compound affects citrate metabolic process, in Kidney (PMID 35189178)
- the compound affects citrate metabolic process, in Liver (PMID 35189178)
- [the compound affects citrate metabolic process] which results in decreased abundance of Citric Acid, in Kidney (PMID 35189178)
- [the compound affects citrate metabolic process] which results in increased abundance of Citric Acid, in Liver (PMID 35189178)
- the compound affects creatine metabolic process, in Kidney (PMID 35189178)
- the compound affects creatine metabolic process, in Liver (PMID 35189178)
- [the compound affects creatine metabolic process] which affects the abundance of Creatine, in Kidney (PMID 35189178)
- [the compound affects creatine metabolic process] which results in increased abundance of Creatine, in Liver (PMID 35189178)
- the compound affects cytidine metabolic process, in Kidney (PMID 35189178)
- the compound affects cytidine metabolic process, in Liver (PMID 35189178)
- [the compound affects cytidine metabolic process] which results in decreased abundance of Cytidine, in Kidney (PMID 35189178)
- [the compound affects cytidine metabolic process] which results in decreased abundance of Cytidine, in Liver (PMID 35189178)
- the compound affects cytosine metabolic process, in Kidney (PMID 35189178)
- the compound affects cytosine metabolic process, in Liver (PMID 35189178)
- [the compound affects cytosine metabolic process] which results in decreased abundance of Cytosine, in Kidney (PMID 35189178)
- [the compound affects cytosine metabolic process] which results in decreased abundance of Cytosine, in Liver (PMID 35189178)
- the compound affects deoxycytidine metabolic process, in Liver (PMID 35189178)
- [the compound affects deoxycytidine metabolic process] which results in decreased abundance of Deoxycytidine, in Liver (PMID 35189178)
- [the compound results in increased abundance of Colistin] which results in increased detection of oxidative stress, in Kidney (PMID 33111558)
- [[the compound results in increased abundance of Colistin] which results in increased detection of oxidative stress] which results in increased abundance of Malondialdehyde, in Kidney (PMID 33111558)
- the compound affects D-gluconate metabolic process, in Kidney (PMID 35189178)
- the compound affects D-gluconate metabolic process, in Liver (PMID 35189178)
- [the compound affects D-gluconate metabolic process] which results in decreased abundance of gluconic acid, in Kidney (PMID 35189178)
- [the compound affects D-gluconate metabolic process] which results in decreased abundance of gluconic acid, in Liver (PMID 35189178)
- the compound affects fatty acid metabolic process, in Kidney (PMID 35189178)
- [the compound affects fatty acid metabolic process] which results in increased abundance of Docosahexaenoic Acids, in Kidney (PMID 35189178)
- the compound affects hypoxanthine metabolic process, in Liver (PMID 35189178)
- [the compound affects hypoxanthine metabolic process] which results in decreased abundance of Hypoxanthine, in Liver (PMID 35189178)
- the compound affects indole metabolic process, in Kidney (PMID 35189178)
- the compound affects indole metabolic process, in Liver (PMID 35189178)
- [the compound affects indole metabolic process] which results in increased abundance of Indican, in Kidney (PMID 35189178)
- [the compound affects indole metabolic process] which results in increased abundance of Indican, in Liver (PMID 35189178)
- the compound affects inosine metabolic process, in Kidney (PMID 35189178)
- the compound affects inosine metabolic process, in Liver (PMID 35189178)
- [the compound affects inosine metabolic process] which affects the abundance of Inosine, in Kidney (PMID 35189178)
- [the compound affects inosine metabolic process] which results in increased abundance of Inosine, in Liver (PMID 35189178)
- the compound affects kynurenic acid metabolic process, in Kidney (PMID 35189178)
- [the compound affects kynurenic acid metabolic process] which results in increased abundance of Kynurenic Acid, in Kidney (PMID 35189178)
- the compound affects L-ascorbic acid metabolic process, in Kidney (PMID 35189178)
- the compound affects L-ascorbic acid metabolic process, in Liver (PMID 35189178)
- [the compound affects L-ascorbic acid metabolic process] which results in decreased abundance of Ascorbic Acid, in Kidney (PMID 35189178)
- [the compound affects L-ascorbic acid metabolic process] which results in decreased abundance of Ascorbic Acid, in Liver (PMID 35189178)
- the compound affects malate metabolic process, in Kidney (PMID 35189178)
- the compound affects malate metabolic process, in Liver (PMID 35189178)
- [the compound affects malate metabolic process] which results in decreased abundance of malic acid, in Kidney (PMID 35189178)
- [the compound affects malate metabolic process] which results in increased abundance of malic acid, in Liver (PMID 35189178)
- the compound affects nicotinamide metabolic process, in Liver (PMID 35189178)
- [the compound affects nicotinamide metabolic process] which results in increased abundance of Niacinamide, in Liver (PMID 35189178)
- the compound affects ornithine metabolic process, in Kidney (PMID 35189178)
- the compound affects ornithine metabolic process, in Liver (PMID 35189178)
- [the compound affects ornithine metabolic process] which results in decreased abundance of Ornithine, in Kidney (PMID 35189178)
- [the compound affects ornithine metabolic process] which results in decreased abundance of Ornithine, in Liver (PMID 35189178)
- the compound affects purine ribonucleoside metabolic process, in Liver (PMID 35189178)
- [the compound affects purine ribonucleoside metabolic process] which results in increased abundance of Guanosine, in Liver (PMID 35189178)
- the compound affects pyrimidine nucleotide metabolic process, in Kidney (PMID 35189178)
- the compound affects pyrimidine nucleotide metabolic process, in Liver (PMID 35189178)
- [the compound affects pyrimidine nucleotide metabolic process] which affects the abundance of Uridine Diphosphate Galactose, in Kidney (PMID 35189178)
- [the compound affects pyrimidine nucleotide metabolic process] which results in decreased abundance of S-Adenosylhomocysteine, in Kidney (PMID 35189178)
- [the compound affects pyrimidine nucleotide metabolic process] which results in decreased abundance of S-Adenosylhomocysteine, in Liver (PMID 35189178)
- [the compound affects pyrimidine nucleotide metabolic process] which results in decreased abundance of Uridine, in Liver (PMID 35189178)
- [the compound affects pyrimidine nucleotide metabolic process] which results in increased abundance of Uridine Diphosphate Galactose, in Liver (PMID 35189178)
- the compound affects riboflavin metabolic process, in Kidney (PMID 35189178)
- the compound affects riboflavin metabolic process, in Liver (PMID 35189178)
- [the compound affects riboflavin metabolic process] which results in decreased abundance of Riboflavin, in Kidney (PMID 35189178)
- [the compound affects riboflavin metabolic process] which results in decreased abundance of Riboflavin, in Liver (PMID 35189178)
- the compound affects ribose phosphate metabolic process, in Liver (PMID 35189178)
- [the compound affects ribose phosphate metabolic process] which results in increased abundance of ribose-5-phosphate, in Liver (PMID 35189178)
- the compound affects spermidine metabolic process, in Liver (PMID 35189178)
- [the compound affects spermidine metabolic process] which results in increased abundance of Spermidine, in Liver (PMID 35189178)
- the compound affects spermine metabolic process, in Kidney (PMID 35189178)
- [the compound affects spermine metabolic process] which results in decreased abundance of Spermine, in Kidney (PMID 35189178)
- the compound affects sphingosine metabolic process, in Kidney (PMID 35189178)
- the compound affects sphingosine metabolic process, in Liver (PMID 35189178)
- [the compound affects sphingosine metabolic process] which results in increased abundance of Sphingosine, in Kidney (PMID 35189178)
- [the compound affects sphingosine metabolic process] which results in increased abundance of Sphingosine, in Liver (PMID 35189178)
- the compound affects steroid metabolic process, in Liver (PMID 35189178)
- [the compound affects steroid metabolic process] which results in decreased abundance of Glycodeoxycholic Acid, in Liver (PMID 35189178)
- the compound affects succinate metabolic process, in Liver (PMID 35189178)
- [the compound affects succinate metabolic process] which results in increased abundance of Succinic Acid, in Liver (PMID 35189178)
- the compound affects taurine metabolic process, in Kidney (PMID 35189178)
- the compound affects taurine metabolic process, in Liver (PMID 35189178)
- [the compound affects taurine metabolic process] which affects the abundance of Taurine, in Kidney (PMID 35189178)
- [the compound affects taurine metabolic process] which results in decreased abundance of Taurochenodeoxycholic Acid, in Liver (PMID 35189178)
- [the compound affects taurine metabolic process] which results in decreased abundance of Taurocholic Acid, in Kidney (PMID 35189178)
- [the compound affects taurine metabolic process] which results in decreased abundance of Taurodeoxycholic Acid, in Liver (PMID 35189178)
- the compound affects xanthine metabolic process, in Kidney (PMID 35189178)
- the compound affects xanthine metabolic process, in Liver (PMID 35189178)
- [the compound affects xanthine metabolic process] which results in decreased abundance of Uric Acid, in Kidney (PMID 35189178)
- [the compound affects xanthine metabolic process] which results in decreased abundance of Xanthine, in Kidney (PMID 35189178)
- [the compound affects xanthine metabolic process] which results in decreased abundance of Xanthine, in Liver (PMID 35189178)
- [the compound affects xanthine metabolic process] which results in increased abundance of 1-methyluric acid, in Kidney (PMID 35189178)

Compound: colistinmethanesulfonic acid (MeSH C004691)
